D-glucuronate degradation II

Source: MetaCyc pathway diagram

Identifier: PWY-6501

Processes:
1. β-D-glucuronate + NAD+ => NADH + H+ + D-glucaro-1,5-lactone
   catalysed by: Udh
2. D-glucaro-1,5-lactone => D-glucaro-1,4-lactone
3. D-glucaro-1,4-lactone => H+ + 5-dehydro-4-deoxy-D-glucarate
   catalysed by: Gci
4. 5-dehydro-4-deoxy-D-glucarate + H+ => 2,5-dioxopentanoate + H2O + CO2
   catalysed by: 5-dehydro-4-deoxy-D-glucarate dehydratase (inhibited by iodoacetamide, iodoacetate, p-chloromercuriphenylsulfonate); KdgD
5. H2O + NADP+ + 2,5-dioxopentanoate => 2-oxoglutarate + NADPH + 2 H+
   catalysed by: α-ketoglutarate semialdehyde dehydrogenase; LhpG; α-ketoglutarate semialdehyde dehydrogenase (D-glucarate-induced isozyme)
